Granulocyte activation and diapedesis mediators show greater induction during diestrus phase infection than in estrus
Murine host response to Neisseria gonorrhoeae upper genital tract infection reveals a common transcriptional signature, plus distinct inflammatory responses that vary between reproductive cycle phases. Ian P. Francis, et al. BMC Genomics. 2018;19:627. PMC6106831, F5

Granulocyte activation and diapedesis mediators show greater induction during diestrus phase infection than in estrus. The members of the Ingenuity Pathway Analysis “Granulocyte Activation and Diapedesis” pathway are shaded according to the differential fold change in transcript level after 6 h of transcervical infection with 107 gonococci during diestrus versus estrus phase over phase specific controls (signed ratio of infection-induced fold change in diestrus phase to that in estrus phase). Colors are scaled so that red and blue indicate differential fold changes of ≥2.5 or ≤ − 2.71, respectively, and white indicates a differential fold change of 0 (no difference in fold change between phases). N = 4 for all conditions except PBS estrus N = 3

Automatic matches of the figure's words to Homo sapiens gene names (unchecked): GLG1, ITGB1, CXCR2, MIP, CXCR4, ICAM2, JAM3, CCR4
